Drug: Lodelaben (USAN/INN)
KEGG drug D04758

Properties
- Formula: C25H41ClO3
- Exact mass: 424.2744
- Mol weight: 425.04

Efficacy
- Anti-inflammatory, Emphysema therapy adjunct

Comment
- Anti-arthritic

Cross-references
- CAS: 111149-90-7
- PubChem: 47206574
- LigandBox: D04758
- NIKKAJI: J653.650F
